# HSP90A-CDC37 chaperone complex
Organism: Mus musculus
Complex Portal accession: CPX-3289
Assembly: Heterotrimer

A protein kinase chaperone complex required for the proper folding, maturation and stabilization of target proteins (mostly signalling protein kinases, some steroid hormone receptors), usually during or immediately after completion of translation. The complex prevents the aggregation and degradation of protein kinases while maintaining the proper structure of their domains, recognizing and binding the extended kinase domain formed by reorganisation of the client protein to enable replacement of a hydrolyzed ADP with a new ATP molecule. The highly conserved, phosphorylated CDC37 Ser-13 is essential for complex assembly and target protein binding. CDC37 Ser-13 is phosphorylated by Casein kinase II (CK2), which in turn is a target of CDC37 creating a positive feedback loop. CDC37 Ser-13 is de-phosphorylated by PP5 (P53041). Target proteins are recognised by the CDC37 subunit. The complex associates with intrinsically unstable kinases, recognizing and folding both nascent kinase polypeptides emerging from ribosomes and mature kinases to maintain their activity and stability. Complex binding also prevents rapid ubiquitin-dependent proteosomal degradation of target proteins.kinases to maintain their activity and stability Complex binding also prevents rapid ubiquitin-dependent proteosomal degradation of target proteins.

Properties: CDC37 asymmetrically interacts across the HSP90 dimer and also binds client protein kinase. CDC37 binds its target proteins via its N-terminus (1-121 aa, InterPro IPR013855) and the HSP90 subunit via its central domain. Binding of CDC37 to HSP90 blocks the ATP binding site on HSP90.

Gene Ontology: HSP90-CDC37 chaperone complex (GO:1990565); ATP-dependent protein folding chaperone (GO:0140662); protein maturation (GO:0051604); protein kinase regulator activity (GO:0019887)

Components:
1. Hsp90aa1 (Heat shock protein HSP 90-alpha, UniProt P07901), 2 copies
2. Cdc37 (Hsp90 co-chaperone Cdc37, UniProt Q61081), 1 copy

Rhea reactions: RHEA:13065
Evidence: biological system reconstruction evidence based on orthology evidence used in manual assertion (ECO:0005544)
References: PMID 19387550, PMID 18359116